(1S,4aS,8aS)-1,4a-dimethyl-1,2,3,4,4a,5,6,8a-octahydronaphthalene (cpd22581) in ModelSEED biochemistry

formula C12H20, charge 0, mass 164.0; SMILES C[C@H]1CCC[C@@]2(C)CCC=CC12; InChIKey HDVGBFCTHLFNEE-ASKATJPDSA-N

Synonyms: (1S,4aS)-1,4a-dimethyl-1,2,3,4,4a,5,6,8a-octahydronaphthalene; (8S,9S,10S)-8,10-dimethyl-1-octalin

MetaCyc CPD-10160; ChEBI 61680

Formed in:
- Germacradienol <=> Acetone + (1S,4aS,8aS)-1,4a-dimethyl-1,2,3,4,4a,5,6,8a-octahydronaphthalene (rxn25599, EC 4.1.99.16)
- Geosmin => H2O + (1S,4aS,8aS)-1,4a-dimethyl-1,2,3,4,4a,5,6,8a-octahydronaphthalene (rxn25600, EC 4.1.99.16)